Organism: Homo sapiens

Components:
1. ARID1A (AT-rich interactive domain-containing protein 1A, UniProt O14497)
2. ACTL6A (Actin-like protein 6A, UniProt O96019)
3. SMARCA4 (SWI/SNF-related matrix-associated actin-dependent regulator of chromatin subfamily A member 4, UniProt P51532)
4. ACTB (Actin, cytoplasmic 1, UniProt P60709)
5. SMARCB1 (SWI/SNF-related matrix-associated actin-dependent regulator of chromatin subfamily B member 1, UniProt Q12824)
6. SMARCD3 (SWI/SNF-related matrix-associated actin-dependent regulator of chromatin subfamily D member 3, UniProt Q6STE5)
7. SMARCC2 (SWI/SNF complex subunit SMARCC2, UniProt Q8TAQ2)
8. PHF10 (PHD finger protein 10, UniProt Q8WUB8)
9. SMARCC1 (SWI/SNF complex subunit SMARCC1, UniProt Q92922)
10. SMARCE1 (SWI/SNF-related matrix-associated actin-dependent regulator of chromatin subfamily E member 1, UniProt Q969G3)
11. SMARCD1 (SWI/SNF-related matrix-associated actin-dependent regulator of chromatin subfamily D member 1, UniProt Q96GM5)

Disease: Coffin-Siris syndrome (CSS) [MONDO:0015452]: a rare congenital multi-systemic genetic disorder characterized by aplasia or hypoplasia of the distal phalanx or nail of the fifth digit, developmental delay, intellectual disability, coarse facial features, and other variable clinical manifestations.; Intellectual disability-sparse hair-brachydactyly syndrome [MONDO:0011053]: a very rare condition of unknown etiology consisting of short stature, hypotrichosis, brachydactyly with cone-shaped epiphyses, epilepsy and severe mental delay. After the initial delineation of this syndrome by Nicolaides and Baraitser in 1993, only five more patients were published in the literature up to now.; Cancer [MONDO:0004992]: a variety of mutations in several subunits can cause a wide range of cancers. Mutations in the BGM homologue BRG1 (P51532) are particularly linked to tumorigenesis.
EC: 3.6.4
PDB structures: 5gjk
Evidence: biological system reconstruction evidence based on inference from background scientific knowledge used in manual assertion (ECO:0005547)
References: PMID 11790558, PMID 18809673, PMID 23644491, PMID 11073988, PMID 9843504, PMID 28408647, PMID 10884406, PMID 9845365, PMID 12620226

Complex: Neural progenitor-specific SWI/SNF ATP-dependent chromatin remodeling complex, ARID1A-SMARCA4 variant
Complex Portal accession: CPX-1212
Also called: neural progenitor-specific BAF ATP-dependent chromatin remodeling complex; neural progenitor-specific SWI/SNF ATP-dependent chromatin remodelling complex; neural progenitor-specific Brahma complex; neural progenitor-specific SWI/SNF complex; neural progenitor-specific SWItch/Sucrose Non-Fermentable complex; neural progenitor-specific BAF complex; neural progenitor-specific BRG1-associated factors complex; neural progenitor-specific BRM-associated factors complex; neural progenitor-specific mSWI/SNF complex; npBAF complex

An ATP-dependent chromatin remodeling complex which is recruited to tissue- and lineage-specific promoters and enhancers of target genes and then alters chromatin structure. The precise process is undefined but the complex appears to reduce the superhelicity of the promoter region DNA around nucleosomes and may produce short DNA loops that are detached from the the nucleosomes, enabling access to the promoter region for a range of transcription factors and the pre-initiation complex (PIC). The complex also plays a role in double-strand break and nucleotide excision repair mechanisms and in the decatenation of newly replicated sister chromatids, a requirement for proper chromosome segregation during mitosis. Also targeted to chromatin by phosphatidylinositol-4,5-bisphosphate which promotes the complex binding to actin filaments. The complex additionally interacts with a range of nuclear receptors and the vitamin D receptor (VDR, P11473) via SMARCD subunits. The neural progenitor-specific SWI/SNF complex is critical for self-renewal, maintenance and pluripotency of neural progenitor stem cells by selectively activating or repressing its target genes. In this variant of the complex transcriptional repression is probably driven by the presence of the ARID1A subunit. During neural development a switch from a progenitor to a post-mitotic chromatin remodeling mechanism occurs as neurons exit the cell cycle and become committed to their adult state. This process requires a switch of two subunits: ACTL6A is replaced by ACTL6B (O94805) and PHF10 replaced by DPF1 (Q92782) or DPF3 (Q92784) in neuron-specific SWI/SNF complexes. The SWI/SNF complexes have been reported as consisting of 8 to 14 subunits. Although similar in function to the embryonic stem cell-specific SWI/SNF complex (CPX-1195) the composition of the neural progenitor-specific SWI/SNF complexes is more similar to the standard SWI/SNF complexes. It is likely that the two ATPases, SMARCA2/BRM (CPX-1201) and SMARCA4/BRG1 (this complex) do not co-occur in the same complex. SMARCD1 (BAF60A) and SMARCD3 (BAF60C) also may not co-occur. It is not clear yet if DPF2/BAF45D (Q92785) is a member of the neural progenitor-specific SWI/SNF complex. Mutations in several subunits affect tissue and developmental processes such as nervous system and cardiac development and maintenance of pluripotency resulting in tumorigenesis or the development of intellectual disorders.

Properties: MW approximately 2 MDa. May contain 2 instances of each subunit as calculated total MW for all subunits is approximately 1 MDa. While the complex is recruited to chromatin by lineage-specific transcription factors it also binds directly to the DNA via several of its subunits, such as ARID1A, SMARCB1 and SMARCE1. SMARCE1 also has DNA binding-bending activity.

Gene Ontology: regulation of G1/S transition of mitotic cell cycle (GO:2000045); positive regulation of double-strand break repair (GO:2000781); regulation of nucleotide-excision repair (GO:2000819); npBAF complex (GO:0071564); chromatin remodeling (GO:0006338); double-stranded DNA binding (GO:0003690); ATPase activity (GO:0016887); chromatin (GO:0000785); regulation of mitotic metaphase/anaphase transition (GO:0030071); ATP binding (GO:0005524); DNA binding, bending (GO:0008301); phosphatidylinositol-4,5-bisphosphate binding (GO:0005546); positive regulation of cell differentiation (GO:0045597); regulation of transcription from RNA polymerase II promoter (GO:0006357); regulation of G0 to G1 transition (GO:0070316); ATPase-dependent chromatin remodeler activity (GO:0140658)